RHEA:13717: 1-deoxy-D-xylulose-5-phosphate reductoisomerase (part 2 of 3)

- Clostridium perfringens (strain ATCC 13124 / DSM 756 / JCM 1290 / NCIMB 6125 / NCTC 8237 / Type A): dxr, 1-deoxy-D-xylulose 5-phosphate reductoisomerase (Q0TPQ9; physiological direction right-to-left; by sequence model)
- Clostridium perfringens (strain SM101 / Type A): dxr, 1-deoxy-D-xylulose 5-phosphate reductoisomerase (Q0SSC6; physiological direction right-to-left; by sequence model)
- Clostridium tetani (strain Massachusetts / E88): dxr, 1-deoxy-D-xylulose 5-phosphate reductoisomerase (Q895K5; physiological direction right-to-left; by sequence model)
- Colwellia psychrerythraea (strain 34H / ATCC BAA-681) (Vibrio psychroerythus): dxr, 1-deoxy-D-xylulose 5-phosphate reductoisomerase (Q485G4; physiological direction right-to-left; by sequence model)
- Corynebacterium diphtheriae (strain ATCC 700971 / NCTC 13129 / Biotype gravis): dxr, 1-deoxy-D-xylulose 5-phosphate reductoisomerase (Q6NGL1; physiological direction right-to-left; by sequence model)
- Corynebacterium efficiens (strain DSM 44549 / YS-314 / AJ 12310 / JCM 11189 / NBRC 100395): dxr, 1-deoxy-D-xylulose 5-phosphate reductoisomerase (Q8FP80; physiological direction right-to-left; by sequence model)
- Corynebacterium glutamicum (strain ATCC 13032 / DSM 20300 / JCM 1318 / BCRC 11384 / CCUG 27702 / LMG 3730 / NBRC 12168 / NCIMB 10025 / NRRL B-2784 / 534): dxr, 1-deoxy-D-xylulose 5-phosphate reductoisomerase (Q8NP10; physiological direction right-to-left; by sequence model)
- Corynebacterium glutamicum (strain R): dxr, 1-deoxy-D-xylulose 5-phosphate reductoisomerase (A4QF22; physiological direction right-to-left; by sequence model)
- Corynebacterium jeikeium (strain K411): dxr, 1-deoxy-D-xylulose 5-phosphate reductoisomerase (Q4JV26; physiological direction right-to-left; by sequence model)
- Crocosphaera subtropica (strain ATCC 51142 / BH68) (Cyanothece sp. (strain ATCC 51142)): dxr, 1-deoxy-D-xylulose 5-phosphate reductoisomerase (B1WNP5; physiological direction right-to-left; by sequence model)
- Cupriavidus metallidurans (strain ATCC 43123 / DSM 2839 / NBRC 102507 / CH34) (Ralstonia metallidurans): dxr, 1-deoxy-D-xylulose 5-phosphate reductoisomerase (Q1LNF2; physiological direction right-to-left; by sequence model)
- Cupriavidus necator (strain ATCC 17699 / DSM 428 / KCTC 22496 / NCIMB 10442 / H16 / Stanier 337) (Ralstonia eutropha): dxr, 1-deoxy-D-xylulose 5-phosphate reductoisomerase (Q0KA22; physiological direction right-to-left; by sequence model)
- Cupriavidus pinatubonensis (strain JMP 134 / LMG 1197) (Cupriavidus necator (strain JMP 134)): dxr, 1-deoxy-D-xylulose 5-phosphate reductoisomerase (Q470E3; physiological direction right-to-left; by sequence model)
- Cupriavidus taiwanensis (strain DSM 17343 / BCRC 17206 / CCUG 44338 / CIP 107171 / LMG 19424 / R1) (Ralstonia taiwanensis (strain LMG 19424)): dxr, 1-deoxy-D-xylulose 5-phosphate reductoisomerase (B3R2B1; physiological direction right-to-left; by sequence model)
- Cutibacterium acnes (strain DSM 16379 / KPA171202) (Propionibacterium acnes): dxr, 1-deoxy-D-xylulose 5-phosphate reductoisomerase (Q6A7K8; physiological direction right-to-left; by sequence model)
- Cyanothece sp. (strain PCC 7425 / ATCC 29141): dxr, 1-deoxy-D-xylulose 5-phosphate reductoisomerase (B8HVK1; physiological direction right-to-left; by sequence model)
- Dechloromonas aromatica (strain RCB): dxr, 1-deoxy-D-xylulose 5-phosphate reductoisomerase (Q47F86; physiological direction right-to-left; by sequence model)
- Deinococcus radiodurans (strain ATCC 13939 / DSM 20539 / JCM 16871 / CCUG 27074 / LMG 4051 / NBRC 15346 / NCIMB 9279 / VKM B-1422 / R1): dxr, 1-deoxy-D-xylulose 5-phosphate reductoisomerase (Q9RU84; physiological direction right-to-left; by sequence model)
- Desulfitobacterium hafniense (strain DSM 10664 / DCB-2): dxr, 1-deoxy-D-xylulose 5-phosphate reductoisomerase (B8FR31; physiological direction right-to-left; by sequence model)
- Desulfitobacterium hafniense (strain Y51): dxr, 1-deoxy-D-xylulose 5-phosphate reductoisomerase (Q24UG4; physiological direction right-to-left; by sequence model)
- Desulforamulus reducens (strain ATCC BAA-1160 / DSM 100696 / MI-1) (Desulfotomaculum reducens): dxr, 1-deoxy-D-xylulose 5-phosphate reductoisomerase (A4J5Y5; physiological direction right-to-left; by sequence model)
- Desulforudis audaxviator (strain MP104C): dxr, 1-deoxy-D-xylulose 5-phosphate reductoisomerase (B1I2I8; physiological direction right-to-left; by sequence model)
- Desulfosudis oleivorans (strain DSM 6200 / JCM 39069 / Hxd3) (Desulfococcus oleovorans): dxr, 1-deoxy-D-xylulose 5-phosphate reductoisomerase (A8ZTM6; physiological direction right-to-left; by sequence model)
- Desulfotalea psychrophila (strain LSv54 / DSM 12343): dxr, 1-deoxy-D-xylulose 5-phosphate reductoisomerase (Q6AP35; physiological direction right-to-left; by sequence model)
- Ectopseudomonas mendocina (strain ymp) (Pseudomonas mendocina): dxr, 1-deoxy-D-xylulose 5-phosphate reductoisomerase (A4XWT5; physiological direction right-to-left; by sequence model)
- Edwardsiella ictaluri (strain 93-146): dxr, 1-deoxy-D-xylulose 5-phosphate reductoisomerase (C5BHC1; physiological direction right-to-left; by sequence model)
- Ehrlichia canis (strain Jake): dxr, 1-deoxy-D-xylulose 5-phosphate reductoisomerase (Q3YRZ5; physiological direction right-to-left; by sequence model)
- Ehrlichia chaffeensis (strain ATCC CRL-10679 / Arkansas): dxr, 1-deoxy-D-xylulose 5-phosphate reductoisomerase (Q2GGR4; physiological direction right-to-left; by sequence model)
- Ehrlichia ruminantium (strain Gardel): dxr, 1-deoxy-D-xylulose 5-phosphate reductoisomerase (Q5FHA4; physiological direction right-to-left; by sequence model)
- Ehrlichia ruminantium (strain Welgevonden): dxr, 1-deoxy-D-xylulose 5-phosphate reductoisomerase (Q5HB55; physiological direction right-to-left; by sequence model)
- Elusimicrobium minutum (strain Pei191): dxr, 1-deoxy-D-xylulose 5-phosphate reductoisomerase (B2KCJ9; physiological direction right-to-left; by sequence model)
- Endomicrobium trichonymphae: dxr, 1-deoxy-D-xylulose 5-phosphate reductoisomerase (B1H060; physiological direction right-to-left; by sequence model)
- Erwinia tasmaniensis (strain DSM 17950 / CFBP 7177 / CIP 109463 / NCPPB 4357 / Et1/99): dxr, 1-deoxy-D-xylulose 5-phosphate reductoisomerase (B2VE12; physiological direction right-to-left; by sequence model)
- Escherichia coli O157:H7: dxr, 1-deoxy-D-xylulose 5-phosphate reductoisomerase (Q8X8Y1; physiological direction right-to-left; by sequence model)
- Exiguobacterium artemiae (strain DSM 17290 / CCUG 55495 / CIP 109462 / JCM 13490 / 255-15) (Exiguobacterium sibiricum): dxr, 1-deoxy-D-xylulose 5-phosphate reductoisomerase (B1YI70; physiological direction right-to-left; by sequence model)
- Exiguobacterium sp. (strain ATCC BAA-1283 / AT1b): dxr, 1-deoxy-D-xylulose 5-phosphate reductoisomerase (C4L656; physiological direction right-to-left; by sequence model)
- Fervidobacterium nodosum (strain ATCC 35602 / DSM 5306 / Rt17-B1): dxr, 1-deoxy-D-xylulose 5-phosphate reductoisomerase (A7HLL7; physiological direction right-to-left; by sequence model)
- Francisella tularensis subsp. holarctica (strain FTNF002-00 / FTA): dxr, 1-deoxy-D-xylulose 5-phosphate reductoisomerase (A7NAP0; physiological direction right-to-left; by sequence model)
- Francisella tularensis subsp. holarctica (strain LVS): dxr, 1-deoxy-D-xylulose 5-phosphate reductoisomerase (Q2A4P9; physiological direction right-to-left; by sequence model)
- Francisella tularensis subsp. holarctica (strain OSU18): dxr, 1-deoxy-D-xylulose 5-phosphate reductoisomerase (Q0BN25; physiological direction right-to-left; by sequence model)
- Francisella tularensis subsp. mediasiatica (strain FSC147): dxr, 1-deoxy-D-xylulose 5-phosphate reductoisomerase (B2SFW7; physiological direction right-to-left; by sequence model)
- Francisella tularensis subsp. novicida (strain ATCC 15482 / CCUG 33449 / U112): dxr, 1-deoxy-D-xylulose 5-phosphate reductoisomerase (A0Q7Y5; physiological direction right-to-left; by sequence model)
- Francisella tularensis subsp. tularensis (strain FSC 198): dxr, 1-deoxy-D-xylulose 5-phosphate reductoisomerase (Q14G49; physiological direction right-to-left; by sequence model)
- Francisella tularensis subsp. tularensis (strain SCHU S4 / Schu 4): dxr, 1-deoxy-D-xylulose 5-phosphate reductoisomerase (Q5NEP6; physiological direction right-to-left; by sequence model)
- Francisella tularensis subsp. tularensis (strain WY96-3418): dxr, 1-deoxy-D-xylulose 5-phosphate reductoisomerase (A4IWJ1; physiological direction right-to-left; by sequence model)
- Fusobacterium nucleatum subsp. nucleatum (strain ATCC 25586 / DSM 15643 / BCRC 10681 / CIP 101130 / JCM 8532 / KCTC 2640 / LMG 13131 / VPI 4355): dxr, 1-deoxy-D-xylulose 5-phosphate reductoisomerase (Q8R622; physiological direction right-to-left; by sequence model)
- Geobacillus kaustophilus (strain HTA426): dxr, 1-deoxy-D-xylulose 5-phosphate reductoisomerase (Q5L0J6; physiological direction right-to-left; by sequence model)
- Geobacillus sp. (strain WCH70): dxr, 1-deoxy-D-xylulose 5-phosphate reductoisomerase (C5D9C1; physiological direction right-to-left; by sequence model)
- Geobacter metallireducens (strain ATCC 53774 / DSM 7210 / GS-15): dxr, 1-deoxy-D-xylulose 5-phosphate reductoisomerase (Q39W82; physiological direction right-to-left; by sequence model)
- Geobacter sp. (strain M21): dxr, 1-deoxy-D-xylulose 5-phosphate reductoisomerase (C6E518; physiological direction right-to-left; by sequence model)
- Geobacter sulfurreducens (strain ATCC 51573 / DSM 12127 / PCA): dxr, 1-deoxy-D-xylulose 5-phosphate reductoisomerase (Q74BW4; physiological direction right-to-left; by sequence model)
- Geotalea daltonii (strain DSM 22248 / JCM 15807 / FRC-32) (Geobacter daltonii): dxr, 1-deoxy-D-xylulose 5-phosphate reductoisomerase (B9M5C0; physiological direction right-to-left; by sequence model)
- Geotalea uraniireducens (strain Rf4) (Geobacter uraniireducens): dxr, 1-deoxy-D-xylulose 5-phosphate reductoisomerase (A5G7W2; physiological direction right-to-left; by sequence model)
- Gillisella ampelina (strain ATCC BAA-846 / DSM 112012 / S4) (Agrobacterium vitis): dxr, 1-deoxy-D-xylulose 5-phosphate reductoisomerase (B9JTP4; physiological direction right-to-left; by sequence model)
- Glaesserella parasuis serovar 5 (strain SH0165) (Haemophilus parasuis): dxr, 1-deoxy-D-xylulose 5-phosphate reductoisomerase (B8F4X2; physiological direction right-to-left; by sequence model)
- Gloeobacter violaceus (strain ATCC 29082 / PCC 7421): dxr, 1-deoxy-D-xylulose 5-phosphate reductoisomerase (Q7NID1; physiological direction right-to-left; by sequence model)
- Gloeothece citriformis (strain PCC 7424) (Cyanothece sp. (strain PCC 7424)): dxr, 1-deoxy-D-xylulose 5-phosphate reductoisomerase (B7KAT5; physiological direction right-to-left; by sequence model)
- Gluconobacter oxydans (strain 621H) (Gluconobacter suboxydans): dxr, 1-deoxy-D-xylulose 5-phosphate reductoisomerase (Q5FPZ1; physiological direction right-to-left; by sequence model)
- Haemophilus ducreyi (strain 35000HP / ATCC 700724): dxr, 1-deoxy-D-xylulose 5-phosphate reductoisomerase (Q7VM27; physiological direction right-to-left; by sequence model)
- Haemophilus influenzae (strain 86-028NP): dxr, 1-deoxy-D-xylulose 5-phosphate reductoisomerase (Q4QM93; physiological direction right-to-left; by sequence model)
- Haemophilus influenzae (strain ATCC 51907 / DSM 11121 / KW20 / Rd): dxr, 1-deoxy-D-xylulose 5-phosphate reductoisomerase (P44055; physiological direction right-to-left; by sequence model)
- Haemophilus influenzae (strain PittEE): dxr, 1-deoxy-D-xylulose 5-phosphate reductoisomerase (A5UDR7; physiological direction right-to-left; by sequence model)
- Haemophilus influenzae (strain PittGG): dxr, 1-deoxy-D-xylulose 5-phosphate reductoisomerase (A5UHV9; physiological direction right-to-left; by sequence model)
- Hahella chejuensis (strain KCTC 2396): dxr, 1-deoxy-D-xylulose 5-phosphate reductoisomerase (Q2SBQ3; physiological direction right-to-left; by sequence model)
- Halalkalibacterium halodurans (strain ATCC BAA-125 / DSM 18197 / FERM 7344 / JCM 9153 / C-125) (Bacillus halodurans): dxr, 1-deoxy-D-xylulose 5-phosphate reductoisomerase (Q9KA69; physiological direction right-to-left; by sequence model)
- Halothermothrix orenii (strain H 168 / OCM 544 / DSM 9562): dxr, 1-deoxy-D-xylulose 5-phosphate reductoisomerase (B8CW61; physiological direction right-to-left; by sequence model)
- Helicobacter hepaticus (strain ATCC 51449 / 3B1): dxr, 1-deoxy-D-xylulose 5-phosphate reductoisomerase (Q7VIT0; physiological direction right-to-left; by sequence model)
- Helicobacter pylori (strain ATCC 700392 / 26695) (Campylobacter pylori): dxr, 1-deoxy-D-xylulose 5-phosphate reductoisomerase (P56139; physiological direction right-to-left; by sequence model)
- Helicobacter pylori (strain DSM 105292 / G27): dxr, 1-deoxy-D-xylulose 5-phosphate reductoisomerase (B5Z9Y5; physiological direction right-to-left; by sequence model)
- Helicobacter pylori (strain HPAG1): dxr, 1-deoxy-D-xylulose 5-phosphate reductoisomerase (Q1CUT8; physiological direction right-to-left; by sequence model)
- Helicobacter pylori (strain J99 / ATCC 700824) (Campylobacter pylori J99): dxr, 1-deoxy-D-xylulose 5-phosphate reductoisomerase (Q9ZML6; physiological direction right-to-left; by sequence model)
- Helicobacter pylori (strain P12): dxr, 1-deoxy-D-xylulose 5-phosphate reductoisomerase (B6JKE8; physiological direction right-to-left; by sequence model)
- Helicobacter pylori (strain Shi470): dxr, 1-deoxy-D-xylulose 5-phosphate reductoisomerase (B2US45; physiological direction right-to-left; by sequence model)
- Heliobacterium modesticaldum (strain ATCC 51547 / Ice1): dxr, 1-deoxy-D-xylulose 5-phosphate reductoisomerase (B0THN7; physiological direction right-to-left; by sequence model)
- Herminiimonas arsenicoxydans: dxr, 1-deoxy-D-xylulose 5-phosphate reductoisomerase (A4G4S7; physiological direction right-to-left; by sequence model)
- Idiomarina loihiensis (strain ATCC BAA-735 / DSM 15497 / L2-TR): dxr, 1-deoxy-D-xylulose 5-phosphate reductoisomerase (Q5QUF4; physiological direction right-to-left; by sequence model)
- Jannaschia sp. (strain CCS1): dxr, 1-deoxy-D-xylulose 5-phosphate reductoisomerase (Q28PJ0; physiological direction right-to-left; by sequence model)
- Janthinobacterium sp. (strain Marseille) (Minibacterium massiliensis): dxr, 1-deoxy-D-xylulose 5-phosphate reductoisomerase (A6SZP5; physiological direction right-to-left; by sequence model)
- Kitasatospora griseola (Streptomyces griseolosporeus): dxr, 1-deoxy-D-xylulose 5-phosphate reductoisomerase (Q9AJD7; physiological direction right-to-left; by sequence model)
- Lachnoclostridium phytofermentans (strain ATCC 700394 / DSM 18823 / ISDg) (Clostridium phytofermentans): dxr, 1-deoxy-D-xylulose 5-phosphate reductoisomerase (A9KMX2; physiological direction right-to-left; by sequence model)
- Lachnospira eligens (strain ATCC 27750 / DSM 3376 / VPI C15-48 / C15-B4) (Eubacterium eligens): dxr, 1-deoxy-D-xylulose 5-phosphate reductoisomerase (C4Z5K1; physiological direction right-to-left; by sequence model)
- Laribacter hongkongensis (strain HLHK9): dxr, 1-deoxy-D-xylulose 5-phosphate reductoisomerase (C1D9F0; physiological direction right-to-left; by sequence model)
- Lawsonia intracellularis (strain PHE/MN1-00): dxr, 1-deoxy-D-xylulose 5-phosphate reductoisomerase (Q1MRD4; physiological direction right-to-left; by sequence model)
- Leifsonia xyli subsp. xyli (strain CTCB07): dxr, 1-deoxy-D-xylulose 5-phosphate reductoisomerase (Q6AEY1; physiological direction right-to-left; by sequence model)
- Leptospira biflexa serovar Patoc (strain Patoc 1 / ATCC 23582 / Paris): dxr, 1-deoxy-D-xylulose 5-phosphate reductoisomerase (B0SM60; physiological direction right-to-left; by sequence model)
- Leptospira biflexa serovar Patoc (strain Patoc 1 / Ames): dxr, 1-deoxy-D-xylulose 5-phosphate reductoisomerase (B0SDN1; physiological direction right-to-left; by sequence model)
- Leptospira borgpetersenii serovar Hardjo-bovis (strain JB197): dxr, 1-deoxy-D-xylulose 5-phosphate reductoisomerase (Q04U66; physiological direction right-to-left; by sequence model)
- Leptospira borgpetersenii serovar Hardjo-bovis (strain L550): dxr, 1-deoxy-D-xylulose 5-phosphate reductoisomerase (Q053M9; physiological direction right-to-left; by sequence model)
- Leptospira interrogans serogroup Icterohaemorrhagiae serovar Lai (strain 56601): dxr, 1-deoxy-D-xylulose 5-phosphate reductoisomerase (Q8F146; physiological direction right-to-left; by sequence model)
- Leptospira interrogans serogroup Icterohaemorrhagiae serovar copenhageni (strain Fiocruz L1-130): dxr, 1-deoxy-D-xylulose 5-phosphate reductoisomerase (Q72U08; physiological direction right-to-left; by sequence model)
- Listeria innocua serovar 6a (strain ATCC BAA-680 / CLIP 11262): dxr, 1-deoxy-D-xylulose 5-phosphate reductoisomerase (Q92C37; physiological direction right-to-left; by sequence model)
- Listeria monocytogenes serotype 4a (strain HCC23): dxr, 1-deoxy-D-xylulose 5-phosphate reductoisomerase (B8DG10; physiological direction right-to-left; by sequence model)
- Listeria monocytogenes serotype 4b (strain CLIP80459): dxr, 1-deoxy-D-xylulose 5-phosphate reductoisomerase (C1L2M3; physiological direction right-to-left; by sequence model)
- Listeria monocytogenes serotype 4b (strain F2365): dxr, 1-deoxy-D-xylulose 5-phosphate reductoisomerase (Q720A5; physiological direction right-to-left; by sequence model)
- Listeria monocytogenes serovar 1/2a (strain ATCC BAA-679 / EGD-e): dxr, 1-deoxy-D-xylulose 5-phosphate reductoisomerase (Q8Y7G4; physiological direction right-to-left; by sequence model)
- Listeria welshimeri serovar 6b (strain ATCC 35897 / DSM 20650 / CCUG 15529 / CIP 8149 / NCTC 11857 / SLCC 5334 / V8): dxr, 1-deoxy-D-xylulose 5-phosphate reductoisomerase (A0AIB8; physiological direction right-to-left; by sequence model)
- Lysinibacillus sphaericus (strain C3-41): dxr, 1-deoxy-D-xylulose 5-phosphate reductoisomerase (B1HQZ7; physiological direction right-to-left; by sequence model)
- Macrococcoides caseolyticum (strain JCSC5402) (Macrococcus caseolyticus): dxr, 1-deoxy-D-xylulose 5-phosphate reductoisomerase (B9EBE2; physiological direction right-to-left; by sequence model)
- Malacoplasma penetrans (strain HF-2) (Mycoplasma penetrans): dxr, 1-deoxy-D-xylulose 5-phosphate reductoisomerase (Q8EWQ6; physiological direction right-to-left; by sequence model)
- Mannheimia succiniciproducens (strain KCTC 0769BP / MBEL55E): dxr, 1-deoxy-D-xylulose 5-phosphate reductoisomerase (Q65R75; physiological direction right-to-left; by sequence model)
- Mentha piperita (Peppermint) (Mentha aquatica x Mentha spicata): DXR, 1-deoxy-D-xylulose 5-phosphate reductoisomerase, chloroplastic (Q9XES0; physiological direction right-to-left; by similarity)
- Methylobacillus flagellatus (strain ATCC 51484 / DSM 6875 / VKM B-1610 / KT): dxr, 1-deoxy-D-xylulose 5-phosphate reductoisomerase (Q1H145; physiological direction right-to-left; by sequence model)
- Methylococcus capsulatus (strain ATCC 33009 / NCIMB 11132 / Bath): dxr, 1-deoxy-D-xylulose 5-phosphate reductoisomerase (Q60BA4; physiological direction right-to-left; by sequence model)
- Microcystis aeruginosa (strain NIES-843 / IAM M-2473): dxr, 1-deoxy-D-xylulose 5-phosphate reductoisomerase (B0JWW6; physiological direction right-to-left; by sequence model)
- Moorella thermoacetica (strain ATCC 39073 / JCM 9320): dxr, 1-deoxy-D-xylulose 5-phosphate reductoisomerase (Q2RJN4; physiological direction right-to-left; by sequence model)
- Mycobacterium avium (strain 104): dxr, 1-deoxy-D-xylulose 5-phosphate reductoisomerase (A0QJ14; physiological direction right-to-left; by sequence model)
- Mycobacterium bovis (strain ATCC BAA-935 / AF2122/97): dxr, 1-deoxy-D-xylulose 5-phosphate reductoisomerase (P64013; physiological direction right-to-left; by sequence model)
- Mycobacterium bovis (strain BCG / Pasteur 1173P2): dxr, 1-deoxy-D-xylulose 5-phosphate reductoisomerase (A1KML5; physiological direction right-to-left; by sequence model)
- Mycobacterium bovis (strain BCG / Tokyo 172 / ATCC 35737 / TMC 1019): dxr, 1-deoxy-D-xylulose 5-phosphate reductoisomerase (C1AFY6; physiological direction right-to-left; by sequence model)
- Mycobacterium leprae (strain Br4923): dxr, 1-deoxy-D-xylulose 5-phosphate reductoisomerase (B8ZRU7; physiological direction right-to-left; by sequence model)
- Mycobacterium leprae (strain TN): dxr, 1-deoxy-D-xylulose 5-phosphate reductoisomerase (Q9CBU3; physiological direction right-to-left; by sequence model)
- Mycobacterium marinum (strain ATCC BAA-535 / M): dxr, 1-deoxy-D-xylulose 5-phosphate reductoisomerase (B2HJP9; physiological direction right-to-left; by sequence model)
- Mycobacterium tuberculosis (strain ATCC 25177 / H37Ra): dxr, 1-deoxy-D-xylulose 5-phosphate reductoisomerase (A5U6M4; physiological direction right-to-left; by sequence model)
- Mycobacterium tuberculosis (strain ATCC 25618 / H37Rv): dxr, 1-deoxy-D-xylulose 5-phosphate reductoisomerase (P9WNS1; physiological direction right-to-left; by sequence model)
- Mycobacterium tuberculosis (strain CDC 1551 / Oshkosh): dxr, 1-deoxy-D-xylulose 5-phosphate reductoisomerase (P9WNS0; physiological direction right-to-left; by sequence model)
- Mycobacterium ulcerans (strain Agy99): dxr, 1-deoxy-D-xylulose 5-phosphate reductoisomerase (A0PQ95; physiological direction right-to-left; by sequence model)
- Mycolicibacterium paratuberculosis (strain ATCC BAA-968 / K-10) (Mycobacterium paratuberculosis): dxr, 1-deoxy-D-xylulose 5-phosphate reductoisomerase (Q73VS1; physiological direction right-to-left; by sequence model)
- Mycolicibacterium smegmatis (strain ATCC 700084 / mc(2)155) (Mycobacterium smegmatis): dxr, 1-deoxy-D-xylulose 5-phosphate reductoisomerase (A0QVH7; physiological direction right-to-left; by sequence model)
- Mycoplasmoides gallisepticum (strain R(low / passage 15 / clone 2)) (Mycoplasma gallisepticum): dxr, 1-deoxy-D-xylulose 5-phosphate reductoisomerase (Q7NC17; physiological direction right-to-left; by sequence model)
- Nautilia profundicola (strain ATCC BAA-1463 / DSM 18972 / AmH): dxr, 1-deoxy-D-xylulose 5-phosphate reductoisomerase (B9L7Q2; physiological direction right-to-left; by sequence model)
- Neisseria gonorrhoeae (strain ATCC 700825 / FA 1090): dxr, 1-deoxy-D-xylulose 5-phosphate reductoisomerase (Q5F5X0; physiological direction right-to-left; by sequence model)
- Neisseria meningitidis serogroup A / serotype 4A (strain DSM 15465 / Z2491): dxr, 1-deoxy-D-xylulose 5-phosphate reductoisomerase (Q9JX33; physiological direction right-to-left; by sequence model)
- Neisseria meningitidis serogroup B (strain ATCC BAA-335 / MC58): dxr, 1-deoxy-D-xylulose 5-phosphate reductoisomerase (Q9K1G8; physiological direction right-to-left; by sequence model)
- Nitratidesulfovibrio vulgaris (strain ATCC 29579 / DSM 644 / CCUG 34227 / NCIMB 8303 / VKM B-1760 / Hildenborough) (Desulfovibrio vulgaris): dxr, 1-deoxy-D-xylulose 5-phosphate reductoisomerase (Q72DR3; physiological direction right-to-left; by sequence model)
- Nitratidesulfovibrio vulgaris (strain DP4) (Desulfovibrio vulgaris): dxr, 1-deoxy-D-xylulose 5-phosphate reductoisomerase (A1VFB6; physiological direction right-to-left; by sequence model)
- Nitrobacter hamburgensis (strain DSM 10229 / NCIMB 13809 / X14): dxr, 1-deoxy-D-xylulose 5-phosphate reductoisomerase (Q1QMN1; physiological direction right-to-left; by sequence model)
- Nitrobacter winogradskyi (strain ATCC 25391 / DSM 10237 / CIP 104748 / NCIMB 11846 / Nb-255): dxr, 1-deoxy-D-xylulose 5-phosphate reductoisomerase (Q3SRH8; physiological direction right-to-left; by sequence model)
- Nitrosococcus oceani (strain ATCC 19707 / BCRC 17464 / JCM 30415 / NCIMB 11848 / C-107): dxr, 1-deoxy-D-xylulose 5-phosphate reductoisomerase (Q3JCW9; physiological direction right-to-left; by sequence model)
- Nitrosomonas europaea (strain ATCC 19718 / CIP 103999 / KCTC 2705 / NBRC 14298): dxr, 1-deoxy-D-xylulose 5-phosphate reductoisomerase (Q82U01; physiological direction right-to-left; by sequence model)
- Nitrosomonas eutropha (strain DSM 101675 / C91 / Nm57): dxr, 1-deoxy-D-xylulose 5-phosphate reductoisomerase (Q0AEI0; physiological direction right-to-left; by sequence model)
- Nitrosospira multiformis (strain ATCC 25196 / NCIMB 11849 / C 71): dxr, 1-deoxy-D-xylulose 5-phosphate reductoisomerase (Q2YBA1; physiological direction right-to-left; by sequence model)
- Nocardia farcinica (strain IFM 10152): dxr, 1-deoxy-D-xylulose 5-phosphate reductoisomerase (Q5YS72; physiological direction right-to-left; by sequence model)
- Nostoc punctiforme (strain ATCC 29133 / PCC 73102): dxr, 1-deoxy-D-xylulose 5-phosphate reductoisomerase (B2ITX3; physiological direction right-to-left; by sequence model)
- Nostoc sp. (strain PCC 7120 / SAG 25.82 / UTEX 2576): dxr, 1-deoxy-D-xylulose 5-phosphate reductoisomerase (Q8YP49; physiological direction right-to-left; by sequence model)
- Oleidesulfovibrio alaskensis (strain ATCC BAA-1058 / DSM 17464 / G20) (Desulfovibrio alaskensis): dxr, 1-deoxy-D-xylulose 5-phosphate reductoisomerase (Q313H2; physiological direction right-to-left; by sequence model)
- Origanum vulgare (Wild marjoram): DXR, 1-deoxy-D-xylulose 5-phosphate reductoisomerase (H8ZW44; physiological direction right-to-left; by similarity)
- Oryza sativa subsp. japonica (Rice): DXR, 1-deoxy-D-xylulose 5-phosphate reductoisomerase, chloroplastic (Q8W250; physiological direction right-to-left; by similarity)
- Paenarthrobacter aurescens (strain TC1): dxr, 1-deoxy-D-xylulose 5-phosphate reductoisomerase (A1R4Z8; physiological direction right-to-left; by sequence model)
- Paraburkholderia phymatum (strain DSM 17167 / CIP 108236 / LMG 21445 / STM815) (Burkholderia phymatum): dxr, 1-deoxy-D-xylulose 5-phosphate reductoisomerase (B2JIC0; physiological direction right-to-left; by sequence model)
- Paraburkholderia phytofirmans (strain DSM 17436 / LMG 22146 / PsJN) (Burkholderia phytofirmans): dxr, 1-deoxy-D-xylulose 5-phosphate reductoisomerase (B2T5I8; physiological direction right-to-left; by sequence model)
- Paraburkholderia xenovorans (strain LB400): dxr, 1-deoxy-D-xylulose 5-phosphate reductoisomerase (Q13XC2; physiological direction right-to-left; by sequence model)
- Paracoccus denitrificans (strain Pd 1222): dxr, 1-deoxy-D-xylulose 5-phosphate reductoisomerase (A1B969; physiological direction right-to-left; by sequence model)
- Parasynechococcus marenigrum (strain WH8102): dxr, 1-deoxy-D-xylulose 5-phosphate reductoisomerase (Q7U8C3; physiological direction right-to-left; by sequence model)
- Pasteurella multocida (strain Pm70): dxr, 1-deoxy-D-xylulose 5-phosphate reductoisomerase (P57985; physiological direction right-to-left; by sequence model)
- Pectobacterium atrosepticum (strain SCRI 1043 / ATCC BAA-672) (Erwinia carotovora subsp. atroseptica): dxr, 1-deoxy-D-xylulose 5-phosphate reductoisomerase (Q6D8D9; physiological direction right-to-left; by sequence model)
- Pectobacterium carotovorum subsp. carotovorum (strain PC1): dxr, 1-deoxy-D-xylulose 5-phosphate reductoisomerase (C6DAI7; physiological direction right-to-left; by sequence model)
- Pelagibacter ubique (strain HTCC1062): dxr, 1-deoxy-D-xylulose 5-phosphate reductoisomerase (Q4FM64; physiological direction right-to-left; by sequence model)
- Pelobacter propionicus (strain DSM 2379 / NBRC 103807 / OttBd1): dxr, 1-deoxy-D-xylulose 5-phosphate reductoisomerase (A1AQN8; physiological direction right-to-left; by sequence model)
